Organism: Caulobacter vibrioides (strain ATCC 19089 / CIP 103742 / CB 15) (Caulobacter crescentus)

Sub-pathway: (R)-pantoate from 3-methyl-2-oxobutanoate
Step 1 of 2: 3-methyl-2-oxobutanoate hydroxymethyltransferase, gene panB (CC_1651), UniProt Q9A7R9, EC 2.1.2.11
  (6R)-5,10-methylene-5,6,7,8-tetrahydrofolate + 3-methyl-2-oxobutanoate + H2O = 2-dehydropantoate + (6S)-5,6,7,8-tetrahydrofolate [RHEA:11824]
  Cofactors: Mg(2+)
  Location: Cytoplasm
  Function: Catalyzes the reversible reaction in which hydroxymethyl group from 5,10-methylenetetrahydrofolate is transferred onto alpha-ketoisovalerate to form ketopantoate.
  Evidence for the pathway: by sequence model
Step 2 of 2: 2-dehydropantoate 2-reductase, gene CC_0261, UniProt Q9ABG6, EC 1.1.1.169
  (R)-pantoate + NADP(+) = 2-dehydropantoate + NADPH + H(+) [RHEA:16233]
  Location: Cytoplasm
  Evidence for the pathway: by similarity

Sub-pathway: beta-alanine from L-aspartate
Step 1 of 1: Aspartate 1-decarboxylase, gene panD (CC_2295), UniProt Q9A602, EC 4.1.1.11
  L-aspartate + H(+) = beta-alanine + CO2 [RHEA:19497]
  Cofactors: pyruvate
  Location: Cytoplasm
  Function: Catalyzes the pyruvoyl-dependent decarboxylation of aspartate to produce beta-alanine.
  Evidence for the pathway: by sequence model

Sub-pathway: (R)-pantothenate from (R)-pantoate and beta-alanine
Step 1 of 1: Pantothenate synthetase, gene panC (CC_2166), UniProt Q9A6C8, EC 6.3.2.1
  (R)-pantoate + beta-alanine + ATP = (R)-pantothenate + AMP + diphosphate + H(+) [RHEA:10912]
  Location: Cytoplasm
  Function: Catalyzes the condensation of pantoate with beta-alanine in an ATP-dependent reaction via a pantoyl-adenylate intermediate.
  Evidence for the pathway: by sequence model

Pathway: (R)-pantothenate biosynthesis (cofactor biosynthesis) in Caulobacter vibrioides (strain ATCC 19089 / CIP 103742 / CB 15) (Caulobacter crescentus).
